Organism: Homo sapiens

Regulation collected from pathway and interaction resources:
1. FGFR2 (Fibroblast growth factor receptor 2) acts on [this gene product] [CellCall, HINT, HPRD, PhosphoPoint, Wang; PMID 16384934, 10751172, 8663044]
2. FGFR1 (Fibroblast growth factor receptor 1) acts on [this gene product] [CellCall, DIP, HPRD, PhosphoPoint, Wang; PMID 22244757, 10574949]
3. FGFR3 (Fibroblast growth factor receptor 3) acts on [this gene product] [CellCall, CellPhoneDB, DIP, HPRD, PhosphoPoint, Wang; PMID 22244757, 10574949]
4. AR (Androgen receptor) activates [this gene product] [SPIKE; PMID 12140757]
5. FGFR4 (Fibroblast growth factor receptor 4) acts on [this gene product] [CellCall, HPRD, PhosphoPoint, Wang; PMID 10736564]
6. RARA (Retinoic acid receptor alpha) acts on [this gene product] [SPIKE; PMID 16081280]
7. Signalling regulators without a cited paper, each inhibits [this gene product]: GREM1, MAPK1, MAPK3, SRC [Wang]
8. GLI3 (Transcription activator GLI3) represses transcription of [this gene product] [ExTRI, GEREDB, SIGNOR; PMID 12435361, 16922921, 17688467]
9. EN1 (Homeobox protein engrailed-1) represses transcription of [this gene product] [ExTRI, SIGNOR; PMID 10026229, 9927596]
10. EN2 (Homeobox protein engrailed-2) represses transcription of [this gene product] [ExTRI, SIGNOR; PMID 10026229, 11124114]
11. POU5F1 (POU domain, class 5, transcription factor 1) induces transcription of [this gene product] [ExTRI, NTNU.Curated; PMID 21083502, 21621531]
12. CREB1 (Cyclic AMP-responsive element-binding protein 1) induces transcription of [this gene product] [ExTRI, NTNU.Curated; PMID 24464787]
13. NFKB1 complex induces transcription of [this gene product] [ExTRI, TRRUST; PMID 16683270]
14. NFKB1 (Nuclear factor NF-kappa-B p105 subunit) induces transcription of [this gene product] [TRRUST, DoRothEA confidence D; PMID 16683270]
15. NFKB1+NFKB2 complex induces transcription of [this gene product] [ExTRI, TRRUST; PMID 16683270]
16. NFKB1+REL complex induces transcription of [this gene product] [ExTRI, TRRUST; PMID 16683270]
17. NFKB1+RELA complex induces transcription of [this gene product] [ExTRI, TRRUST; PMID 16683270]
18. NFKB1+RELB complex induces transcription of [this gene product] [ExTRI, TRRUST; PMID 16683270]
19. NFKB2 complex induces transcription of [this gene product] [ExTRI, TRRUST; PMID 16683270]
20. NFKB2+REL complex induces transcription of [this gene product] [ExTRI, TRRUST; PMID 16683270]
21. NFKB2+RELA complex induces transcription of [this gene product] [ExTRI, TRRUST; PMID 16683270]
22. NFKB2+RELB complex induces transcription of [this gene product] [ExTRI, TRRUST; PMID 16683270]
23. PBX1 (Pre-B-cell leukemia transcription factor 1) represses transcription of [this gene product] [Pavlidis2021, SIGNOR; PMID 10026229]
24. PBX2 (Pre-B-cell leukemia transcription factor 2) represses transcription of [this gene product] [SIGNOR; PMID 10026229]
25. PBX3 (Pre-B-cell leukemia transcription factor 3) represses transcription of [this gene product] [SIGNOR; PMID 10026229]
26. PBX4 (Pre-B-cell leukemia transcription factor 4) represses transcription of [this gene product] [SIGNOR; PMID 10026229]
27. REL complex induces transcription of [this gene product] [ExTRI, TRRUST; PMID 16683270]
28. RELA complex induces transcription of [this gene product] [ExTRI, TRRUST; PMID 16683270]
29. RELA (Transcription factor p65) induces transcription of [this gene product] [ExTRI, IntAct, TRRUST, DoRothEA confidence A; PMID 16683270]
30. RELA+RELB complex induces transcription of [this gene product] [ExTRI, TRRUST; PMID 16683270]
31. RELB complex induces transcription of [this gene product] [ExTRI, TRRUST; PMID 16683270]
32. REL+RELA complex induces transcription of [this gene product] [ExTRI, TRRUST; PMID 16683270]
33. REL+RELB complex induces transcription of [this gene product] [ExTRI, TRRUST; PMID 16683270]
34. SOX3 (Transcription factor SOX-3) represses transcription of [this gene product] [ExTRI, NTNU.Curated; PMID 23469052]
35. TWIST1 (Twist-related protein 1) represses transcription of [this gene product] [ExTRI, NTNU.Curated; PMID 14713331]
36. hsa-miR-503 targets the mRNA of [this gene product] [miRTarBase; PMID 24464787]

Intercellular roles and location: ecm, extracellular, intracellular, ligand, receptor, secreted
SignaLink pathways: Receptor tyrosine kinase

Target: FGF8
Identifier: P55075
Protein name: Fibroblast growth factor 8